geranylgeranyl diphosphate (cpd39967) in ModelSEED biochemistry

formula C20H34O7P2, charge -2; SMILES CC(C)=CCC/C(C)=C/CC/C(C)=C/CC/C(C)=C/COP(=O)(O)OP(=O)([O-])[O-]; InChIKey OINNEUNVOZHBOX-QIRCYJPOSA-L

Synonyms: 3,7,11,15-tetramethylhexadeca-2,6,10,14-tetraen-1-yl diphosphate

ChEBI 57533

Consumed in:
- geranylgeranyl diphosphate + L-cysteinyl-[protein] <=> PPi + S-geranylgeranyl-L-cysteinyl-[protein] (rxn49396)
- geranylgeranyl diphosphate => H+ + Halima-5(6),13-dien-15-yl diphosphate (rxn49692)
- 3 NADPH + 2 H+ + geranylgeranyl diphosphate => 3 NADP + Phytyl diphosphate (rxn49753)
- geranylgeranyl diphosphate => PPi + H+ + Elisabethatriene (rxn49755)
- geranylgeranyl diphosphate => PPi + H+ + Fusicocca-2,10(14)-diene (rxn49756)
- 7 Isopentenyldiphosphate + geranylgeranyl diphosphate => 7 PPi + H+ + tritrans,heptacis-Undecaprenyl diphosphate (rxn49802)
- geranylgeranyl diphosphate => H+ + (13E)-labda-7,13-dien-15-yl diphosphate (rxn50048)
- H2O + geranylgeranyl diphosphate => PPi + H+ + (13E)-Labda-7,13-dien-15-ol (rxn50049)
- H2O + geranylgeranyl diphosphate => PPi + H+ + cyclooctat-9-en-7-ol (rxn51413)